MNXR192075: D-galactose:NADP+ 1-oxidoreductase

Reaction: D-galactose (MNXM1108176) + NADP(+) (MNXM5) = H(+) (MNXM1) + D-galactono-1,5-lactone (MNXM2655) + NADPH (MNXM738702)
Mass and charge balanced.
Compounds:
- D-galactose (MNXM1108176; chebi:4139), C6H12O6, charge 0, SMILES OC[C@H]1OC(O)[C@H](O)[C@@H](O)[C@H]1O
- NADP(+) (MNXM5; chebi:58349), C21H25N7O17P3, charge -3, SMILES NC(=O)C1=CC=C[N+]([C@@H]2O[C@H](COP(=O)([O-])OP(=O)([O-])OC[C@H]3O[C@@H](N4C=NC5=C4N=CN=C5N)[C@H](OP(=O)([O-])[O-])[C@@H]3O)[C@@H](O)[C@H]2O)=C1
- H(+) (MNXM1; mnx:PROTON), H, charge 1, SMILES [H+]
- D-galactono-1,5-lactone (MNXM2655; chebi:15945), C6H10O6, charge 0, SMILES O=C1O[C@H](CO)[C@H](O)[C@H](O)[C@H]1O
- NADPH (MNXM738702; chebi:57783), C21H26N7O17P3, charge -4, SMILES NC(=O)C1=CN([C@@H]2O[C@H](COP(=O)([O-])OP(=O)([O-])OC[C@H]3O[C@@H](N4C=NC5=C4N=CN=C5N)[C@H](OP(=O)([O-])[O-])[C@@H]3O)[C@@H](O)[C@H]2O)C=CC1
EC numbers: 1.1.1.120 (galactose 1-dehydrogenase (NADP(+))); 1.1.1.179 (D-xylose 1-dehydrogenase (NADP(+), D-xylono-1,5-lactone-forming)); 1.1.1.359 (aldose 1-dehydrogenase [NAD(P)(+)]); 1.1.1.360 (glucose/galactose 1-dehydrogenase); 1.1.1.47 (glucose 1-dehydrogenase [NAD(P)(+)]); 1.1.1.48 (D-galactose 1-dehydrogenase); 1.3.1.20 (trans-1,2-dihydrobenzene-1,2-diol dehydrogenase)

The same reaction in each source database:
- KEGG R01096 (D-galactose:NADP+ 1-oxidoreductase): D-Galactose + NADP+ <=> D-Galactono-1,5-lactone + NADPH + H+
- MetaCyc GALACTOSE-1-DEHYDROGENASE-NADP+-RXN: D-galactopyranose + NADP+ = D-galactono-1,5-lactone + NADPH + H+
- Rhea 18625: D-galactose + NADP(+) = D-galactono-1,5-lactone + NADPH + H(+)
- SABIO-RK 1358: NADP+ + D-Galactose = H+ + NADPH + D-Galactono-1,5-lactone
- ModelSEED rxn00812 (D-Galactose:NADP+ 1-oxidoreductase; R01096): NADP + Galactose = NADPH + H+ + D-Galactono-1,5-lactone
